3-O-(beta-D-galactosyl-(1->3)-beta-D-galactosyl-(1->4)-beta-D-xylosyl)-L-seryl-[protein] (cpd42293) in ModelSEED biochemistry

Formed in:
- UDP-D-galactopyranose + 3-O-(beta-D-galactosyl-(1->4)-beta-D-xylosyl)-L-seryl-[protein] <=> UDP + H+ + 3-O-(beta-D-galactosyl-(1->3)-beta-D-galactosyl-(1->4)-beta-D-xylosyl)-L-seryl-[protein] (rxn48711)
Consumed in:
- ATP + 3-O-(beta-D-galactosyl-(1->3)-beta-D-galactosyl-(1->4)-beta-D-xylosyl)-L-seryl-[protein] <=> ADP + H+ + 3-O-(beta-D-galactosyl-(1->3)-beta-D-galactosyl-(1->4)-beta-D-2-O-phosphoxylosyl)-L-seryl-[protein] (rxn49280)
- UDPglucuronate + 3-O-(beta-D-galactosyl-(1->3)-beta-D-galactosyl-(1->4)-beta-D-xylosyl)-L-seryl-[protein] <=> UDP + H+ + 3-O-(beta-D-GlcA-(1->3)-beta-D-Gal-(1->3)-beta-D-Gal-(1->4)-beta-D-Xyl)-L-seryl-[protein] (rxn49601)